Mitogen-activated protein kinase 14 (gene MAPK14, UniProt Q16539, HMDBP01516, locus 6p21.3-p21.2); also called CSAID-binding protein, CSBP, Cytokine suppressive anti-inflammatory drug-binding protein, MAP kinase 14, MAP kinase MXI2, MAP kinase p38 alpha, MAPK 14, MAX-interacting protein 2, Mitogen-activated protein kinase p38 alpha, SAPK2A

Organism: Homo sapiens
EC: 2.7.11.24
Location: Nucleus; Cytoplasm
General function: Involved in MAP kinase activity
Specific function: Responds to activation by environmental stress, pro- inflammatory cytokines and lipopolysaccharide (LPS) by phosphorylating a number of transcription factors, such as ELK1 and ATF2 and several downstream kinases, such as MAPKAPK2 and MAPKAPK5. Plays a critical role in the production of some cytokines, for example IL-6. May play a role in stabilization of EPO mRNA during hypoxic stress. Isoform Mxi2 activation is stimulated by mitogens and oxidative stress and only poorly phosphorylates ELK1 and ATF2. Isoform Exip may play a role in the early onset of apoptosis
Domains: Pkinase (PF00069)

Associated metabolites
Magnesium; Adenosine triphosphate; ADP

Pathways
Fc Epsilon Receptor I Signaling in Mast Cells (SMP00358)

Gene Ontology
Function: catalytic activity; map kinase activity; receptor signaling protein serine/threonine kinase activity; protein serine/threonine kinase activity; protein kinase activity; purine nucleoside binding; binding; adenyl nucleotide binding; nucleoside binding; atp binding; adenyl ribonucleotide binding; transferase activity; transferase activity, transferring phosphorus-containing groups; kinase activity
Process: metabolic process; protein amino acid phosphorylation; phosphorus metabolic process; phosphorylation; cellular metabolic process; phosphate metabolic process

References
PMID 14574404, PMID 14702039, PMID 15489334, PMID 15592455, PMID 18669648, PMID 19690332, PMID 18691976, PMID 19369195, PMID 17081983, PMID 18088087, PMID 17525332, PMID 18083107, PMID 12665801, PMID 19534553, PMID 17389395, PMID 16083285, PMID 17344846, PMID 15284239, PMID 17192257, PMID 10727080, PMID 7997261, PMID 7696354, PMID 7479834, PMID 11866441, PMID 7923354, PMID 7493921, PMID 10943842, PMID 10838079, PMID 16751104, PMID 16352664, PMID 8910361, PMID 9095200, PMID 9753691